Reaction catalysed:
- L-saccharopine + NADP(+) + H2O = (S)-2-amino-6-oxohexanoate + L-glutamate + NADPH + H(+)
Rhea reactions: L-saccharopine + NADP(+) + H2O = (S)-2-amino-6-oxohexanoate + L-glutamate + NADPH + H(+) (RHEA:10020)
Pathways recorded on its proteins:
- Amino-acid biosynthesis; L-lysine biosynthesis via AAA pathway; L-lysine from L-alpha-aminoadipate (fungal route) (4)

Swiss-Prot proteins (4 in 4 organisms):
- Dictyostelium discoideum (Social amoeba): sdh (Q54NG9)
- Pyricularia oryzae (strain 70-15 / ATCC MYA-4617 / FGSC 8958) (Rice blast fungus) (Magnaporthe oryzae): LYS3 (Q9P4R4)
- Saccharomyces cerevisiae (strain ATCC 204508 / S288c) (Baker's yeast): LYS9 (P38999)
- Schizosaccharomyces pombe (strain 972 / ATCC 24843) (Fission yeast): lys9 (O59711)

This is EC 1.5.1.10, saccharopine dehydrogenase (NADP(+), L-glutamate-forming).
Other names: aminoadipate semialdehyde-glutamate reductase; aminoadipic semialdehyde-glutamate reductase; aminoadipic semialdehyde-glutamic reductase; saccharopine reductase
Class: Oxidoreductases (EC 1.-.-.-) > Acting on the CH-NH group of donors (EC 1.5.-.-) > With NAD(+) or NADP(+) as acceptor (EC 1.5.1.-)
